MNXR137556: Mycolic-Acid-Condensation

Reaction: trans-cyclopropane-keto-meroacid-1-AMP + Carboxy hexacosanoyl-CoA + H2O = CO2 + CoA + AMP + trans-cyclopropane-keto-meroacid-1-mycolate
Not balanced or not checked.

The same reaction in each source database:
- ModelSEED rxn13515 (Mycolic-Acid-Condensation; MYCON8): H2O + carboxy hexacosanoyl-CoA + trans-cyclopropane-keto-meroacid-1-AMP = CoA + CO2 + AMP + trans-cyclopropane-keto-meroacid-1-mycolate
